Target: ZSWIM2
Organism: Homo sapiens
Identifier: Q8NEG5
Protein name: E3 ubiquitin-protein ligase ZSWIM2

Regulation collected from pathway and interaction resources:
- BIRC6+RPS27A complex activates ZSWIM2 [SIGNOR; PMID 34199813]
- BIRC6+UBA52 complex activates ZSWIM2 [SIGNOR; PMID 34199813]
- BIRC6+UBB complex activates ZSWIM2 [SIGNOR; PMID 34199813]
- BIRC6+UBC complex activates ZSWIM2 [SIGNOR; PMID 34199813]
- RPS27A+UBE2A complex activates ZSWIM2 [SIGNOR; PMID 34199813]
- RPS27A+UBE2B complex activates ZSWIM2 [SIGNOR; PMID 34199813]
- RPS27A+UBE2C complex activates ZSWIM2 [SIGNOR; PMID 34199813]
- RPS27A+UBE2D1 complex activates ZSWIM2 [SIGNOR; PMID 34199813]
- RPS27A+UBE2D2 complex activates ZSWIM2 [SIGNOR; PMID 34199813]
- RPS27A+UBE2D3 complex activates ZSWIM2 [SIGNOR; PMID 34199813]
- RPS27A+UBE2D4 complex activates ZSWIM2 [SIGNOR; PMID 34199813]
- RPS27A+UBE2E1 complex activates ZSWIM2 [SIGNOR; PMID 34199813]
- RPS27A+UBE2E2 complex activates ZSWIM2 [SIGNOR; PMID 34199813]
- RPS27A+UBE2E3 complex activates ZSWIM2 [SIGNOR; PMID 34199813]
- RPS27A+UBE2G1 complex activates ZSWIM2 [SIGNOR; PMID 34199813]
- RPS27A+UBE2G2 complex activates ZSWIM2 [SIGNOR; PMID 34199813]
- RPS27A+UBE2H complex activates ZSWIM2 [SIGNOR; PMID 34199813]
- RPS27A+UBE2I complex activates ZSWIM2 [SIGNOR; PMID 34199813]
- RPS27A+UBE2J1 complex activates ZSWIM2 [SIGNOR; PMID 34199813]
- RPS27A+UBE2J2 complex activates ZSWIM2 [SIGNOR; PMID 34199813]
- RPS27A+UBE2K complex activates ZSWIM2 [SIGNOR; PMID 34199813]
- RPS27A+UBE2L3 complex activates ZSWIM2 [SIGNOR; PMID 34199813]
- RPS27A+UBE2L5 complex activates ZSWIM2 [SIGNOR; PMID 34199813]
- RPS27A+UBE2L6 complex activates ZSWIM2 [SIGNOR; PMID 34199813]
- RPS27A+UBE2M complex activates ZSWIM2 [SIGNOR; PMID 34199813]
- RPS27A+UBE2N complex activates ZSWIM2 [SIGNOR; PMID 34199813]
- RPS27A+UBE2NL complex activates ZSWIM2 [SIGNOR; PMID 34199813]
- RPS27A+UBE2Q1 complex activates ZSWIM2 [SIGNOR; PMID 34199813]
- RPS27A+UBE2Q2 complex activates ZSWIM2 [SIGNOR; PMID 34199813]
- RPS27A+UBE2R2 complex activates ZSWIM2 [SIGNOR; PMID 34199813]
- RPS27A+UBE2S complex activates ZSWIM2 [SIGNOR; PMID 34199813]
- RPS27A+UBE2T complex activates ZSWIM2 [SIGNOR; PMID 34199813]
- RPS27A+UBE2U complex activates ZSWIM2 [SIGNOR; PMID 34199813]
- RPS27A+UBE2V1 complex activates ZSWIM2 [SIGNOR; PMID 34199813]
- RPS27A+UBE2V2 complex activates ZSWIM2 [SIGNOR; PMID 34199813]
- RPS27A+UBE2W complex activates ZSWIM2 [SIGNOR; PMID 34199813]
- RPS27A+UBE2Z complex activates ZSWIM2 [SIGNOR; PMID 34199813]
- UBA52+UBE2A complex activates ZSWIM2 [SIGNOR; PMID 34199813]
- UBA52+UBE2B complex activates ZSWIM2 [SIGNOR; PMID 34199813]
- UBA52+UBE2C complex activates ZSWIM2 [SIGNOR; PMID 34199813]
- UBA52+UBE2D1 complex activates ZSWIM2 [SIGNOR; PMID 34199813]
- UBA52+UBE2D2 complex activates ZSWIM2 [SIGNOR; PMID 34199813]
- UBA52+UBE2D3 complex activates ZSWIM2 [SIGNOR; PMID 34199813]
- UBA52+UBE2D4 complex activates ZSWIM2 [SIGNOR; PMID 34199813]
- UBA52+UBE2E1 complex activates ZSWIM2 [SIGNOR; PMID 34199813]
- UBA52+UBE2E2 complex activates ZSWIM2 [SIGNOR; PMID 34199813]
- UBA52+UBE2E3 complex activates ZSWIM2 [SIGNOR; PMID 34199813]
- UBA52+UBE2G1 complex activates ZSWIM2 [SIGNOR; PMID 34199813]
- UBA52+UBE2G2 complex activates ZSWIM2 [SIGNOR; PMID 34199813]
- UBA52+UBE2H complex activates ZSWIM2 [SIGNOR; PMID 34199813]
- UBA52+UBE2I complex activates ZSWIM2 [SIGNOR; PMID 34199813]
- UBA52+UBE2J1 complex activates ZSWIM2 [SIGNOR; PMID 34199813]
- UBA52+UBE2J2 complex activates ZSWIM2 [SIGNOR; PMID 34199813]
- UBA52+UBE2K complex activates ZSWIM2 [SIGNOR; PMID 34199813]
- UBA52+UBE2L3 complex activates ZSWIM2 [SIGNOR; PMID 34199813]
- UBA52+UBE2L5 complex activates ZSWIM2 [SIGNOR; PMID 34199813]
- UBA52+UBE2L6 complex activates ZSWIM2 [SIGNOR; PMID 34199813]
- UBA52+UBE2M complex activates ZSWIM2 [SIGNOR; PMID 34199813]
- UBA52+UBE2N complex activates ZSWIM2 [SIGNOR; PMID 34199813]
- UBA52+UBE2NL complex activates ZSWIM2 [SIGNOR; PMID 34199813]
- UBA52+UBE2Q1 complex activates ZSWIM2 [SIGNOR; PMID 34199813]
- UBA52+UBE2Q2 complex activates ZSWIM2 [SIGNOR; PMID 34199813]
- UBA52+UBE2R2 complex activates ZSWIM2 [SIGNOR; PMID 34199813]
- UBA52+UBE2S complex activates ZSWIM2 [SIGNOR; PMID 34199813]
- UBA52+UBE2T complex activates ZSWIM2 [SIGNOR; PMID 34199813]
- UBA52+UBE2U complex activates ZSWIM2 [SIGNOR; PMID 34199813]
- UBA52+UBE2V1 complex activates ZSWIM2 [SIGNOR; PMID 34199813]
- UBA52+UBE2V2 complex activates ZSWIM2 [SIGNOR; PMID 34199813]
- UBA52+UBE2W complex activates ZSWIM2 [SIGNOR; PMID 34199813]
- UBA52+UBE2Z complex activates ZSWIM2 [SIGNOR; PMID 34199813]
- UBB+UBE2A complex activates ZSWIM2 [SIGNOR; PMID 34199813]
- UBB+UBE2B complex activates ZSWIM2 [SIGNOR; PMID 34199813]
- UBB+UBE2C complex activates ZSWIM2 [SIGNOR; PMID 34199813]
- UBB+UBE2D1 complex activates ZSWIM2 [SIGNOR; PMID 34199813]
- UBB+UBE2D2 complex activates ZSWIM2 [SIGNOR; PMID 34199813]
- UBB+UBE2D3 complex activates ZSWIM2 [SIGNOR; PMID 34199813]
- UBB+UBE2D4 complex activates ZSWIM2 [SIGNOR; PMID 34199813]
- UBB+UBE2E1 complex activates ZSWIM2 [SIGNOR; PMID 34199813]
- UBB+UBE2E2 complex activates ZSWIM2 [SIGNOR; PMID 34199813]
- UBB+UBE2E3 complex activates ZSWIM2 [SIGNOR; PMID 34199813]
- UBB+UBE2G1 complex activates ZSWIM2 [SIGNOR; PMID 34199813]
- UBB+UBE2G2 complex activates ZSWIM2 [SIGNOR; PMID 34199813]
- UBB+UBE2H complex activates ZSWIM2 [SIGNOR; PMID 34199813]
- UBB+UBE2I complex activates ZSWIM2 [SIGNOR; PMID 34199813]
- UBB+UBE2J1 complex activates ZSWIM2 [SIGNOR; PMID 34199813]
- UBB+UBE2J2 complex activates ZSWIM2 [SIGNOR; PMID 34199813]
- UBB+UBE2K complex activates ZSWIM2 [SIGNOR; PMID 34199813]
- UBB+UBE2L3 complex activates ZSWIM2 [SIGNOR; PMID 34199813]
- UBB+UBE2L5 complex activates ZSWIM2 [SIGNOR; PMID 34199813]
- UBB+UBE2L6 complex activates ZSWIM2 [SIGNOR; PMID 34199813]
- UBB+UBE2M complex activates ZSWIM2 [SIGNOR; PMID 34199813]
- UBB+UBE2N complex activates ZSWIM2 [SIGNOR; PMID 34199813]
- UBB+UBE2NL complex activates ZSWIM2 [SIGNOR; PMID 34199813]
- UBB+UBE2Q1 complex activates ZSWIM2 [SIGNOR; PMID 34199813]
- UBB+UBE2Q2 complex activates ZSWIM2 [SIGNOR; PMID 34199813]
- UBB+UBE2R2 complex activates ZSWIM2 [SIGNOR; PMID 34199813]
- UBB+UBE2S complex activates ZSWIM2 [SIGNOR; PMID 34199813]
- UBB+UBE2T complex activates ZSWIM2 [SIGNOR; PMID 34199813]
- UBB+UBE2U complex activates ZSWIM2 [SIGNOR; PMID 34199813]
- UBB+UBE2V1 complex activates ZSWIM2 [SIGNOR; PMID 34199813]
- UBB+UBE2V2 complex activates ZSWIM2 [SIGNOR; PMID 34199813]
- UBB+UBE2W complex activates ZSWIM2 [SIGNOR; PMID 34199813]
- UBB+UBE2Z complex activates ZSWIM2 [SIGNOR; PMID 34199813]
- UBC+UBE2A complex activates ZSWIM2 [SIGNOR; PMID 34199813]
- UBC+UBE2B complex activates ZSWIM2 [SIGNOR; PMID 34199813]
- UBC+UBE2C complex activates ZSWIM2 [SIGNOR; PMID 34199813]
- UBC+UBE2D1 complex activates ZSWIM2 [SIGNOR; PMID 34199813]
- UBC+UBE2D2 complex activates ZSWIM2 [SIGNOR; PMID 34199813]
- UBC+UBE2D3 complex activates ZSWIM2 [SIGNOR; PMID 34199813]
- UBC+UBE2D4 complex activates ZSWIM2 [SIGNOR; PMID 34199813]
- UBC+UBE2E1 complex activates ZSWIM2 [SIGNOR; PMID 34199813]
- UBC+UBE2E2 complex activates ZSWIM2 [SIGNOR; PMID 34199813]
- UBC+UBE2E3 complex activates ZSWIM2 [SIGNOR; PMID 34199813]
- UBC+UBE2G1 complex activates ZSWIM2 [SIGNOR; PMID 34199813]
- UBC+UBE2G2 complex activates ZSWIM2 [SIGNOR; PMID 34199813]
- UBC+UBE2H complex activates ZSWIM2 [SIGNOR; PMID 34199813]
- UBC+UBE2I complex activates ZSWIM2 [SIGNOR; PMID 34199813]
- UBC+UBE2J1 complex activates ZSWIM2 [SIGNOR; PMID 34199813]
- UBC+UBE2J2 complex activates ZSWIM2 [SIGNOR; PMID 34199813]
- UBC+UBE2K complex activates ZSWIM2 [SIGNOR; PMID 34199813]
- UBC+UBE2L3 complex activates ZSWIM2 [SIGNOR; PMID 34199813]
- UBC+UBE2L5 complex activates ZSWIM2 [SIGNOR; PMID 34199813]
- UBC+UBE2L6 complex activates ZSWIM2 [SIGNOR; PMID 34199813]
- UBC+UBE2M complex activates ZSWIM2 [SIGNOR; PMID 34199813]
- UBC+UBE2N complex activates ZSWIM2 [SIGNOR; PMID 34199813]
- UBC+UBE2NL complex activates ZSWIM2 [SIGNOR; PMID 34199813]
- UBC+UBE2Q1 complex activates ZSWIM2 [SIGNOR; PMID 34199813]
- UBC+UBE2Q2 complex activates ZSWIM2 [SIGNOR; PMID 34199813]
- UBC+UBE2R2 complex activates ZSWIM2 [SIGNOR; PMID 34199813]
- UBC+UBE2S complex activates ZSWIM2 [SIGNOR; PMID 34199813]
- UBC+UBE2T complex activates ZSWIM2 [SIGNOR; PMID 34199813]
- UBC+UBE2U complex activates ZSWIM2 [SIGNOR; PMID 34199813]
- UBC+UBE2V1 complex activates ZSWIM2 [SIGNOR; PMID 34199813]
- UBC+UBE2V2 complex activates ZSWIM2 [SIGNOR; PMID 34199813]
- UBC+UBE2W complex activates ZSWIM2 [SIGNOR; PMID 34199813]
- UBC+UBE2Z complex activates ZSWIM2 [SIGNOR; PMID 34199813]
- UBE2D1 (Ubiquitin-conjugating enzyme E2 D1) activates ZSWIM2 [SIGNOR; PMID 16522193]
- UBE2D3 (Ubiquitin-conjugating enzyme E2 D3) activates ZSWIM2 [SIGNOR; PMID 16522193]
- UBE2E1 (Ubiquitin-conjugating enzyme E2 E1) activates ZSWIM2 [SIGNOR; PMID 16522193]
- AR (Androgen receptor) regulates transcription of ZSWIM2 [HTRIdb; PMID 20610535]
- Binding partners, no direction known: MAGEA11 [HPRD, SPIKE; PMID 16189514]

Intercellular roles and location: intracellular